Data on one enzyme class from the literature (BRENDA)
Natural substrates and products in Cupriavidus nantongensis: 3,5,6-trichloropyridin-2-ol + FADH2 + O2 -> 3,6-dichloropyridine-2,5-dione + Cl- + FAD + H2O [Fang 2019]; 3,6-dichloropyridine-2,5-diol + FADH2 + O2 -> 6-chloro-3-hydroxypyridine-2,5-dione + Cl- + FAD + H2O [Fang 2019]; 6-chloropyridine-2,3,5-triol + FADH2 + O2 -> 3,6-dihydroxypyridine-2,5-dione + Cl- + FAD + H2O [Fang 2019]
Substrates and products in Cupriavidus nantongensis: 3,5,6-trichloropyridin-2-ol + FADH2 + O2 -> 3,6-dichloropyridine-2,5-dione + Cl- + FAD + H2O (86.6% degradation of 100 mg/l 3,5,6-trichloropyridin-2-ol in 24 h) [Fang 2019]
Cofactors in Cupriavidus nantongensis: FADH2 [Fang 2019]
Subunits in Cupriavidus nantongensis: x * 96000, maltose-binding protein-bound enzyme, SDS-PAGE [Fang 2019]
Cloning in Cupriavidus nantongensis: expressed in Escherichia coli BL21(DE3) cells [Fang 2019]
Purification in Cupriavidus nantongensis: amylose-resin column chromatography [Fang 2019]
Natural substrates and products in Ralstonia sp. T6: 3,5,6-trichloropyridin-2-ol + FADH2 + O2 -> 3,6-dichloropyridine-2,5-dione + Cl- + FAD + H2O [Li 2013]; 3,6-dichloropyridine-2,5-diol + FADH2 + O2 -> 6-chloro-3-hydroxypyridine-2,5-dione + Cl- + FAD + H2O [Li 2013]; 6-chloropyridine-2,3,5-triol + FADH2 + O2 -> 3,6-dihydroxypyridine-2,5-dione + Cl- + FAD + H2O [Li 2013]
Cofactors in Ralstonia sp. T6: FADH2 (the enzyme needs flavin reductase TcpX to supply FADH2 when transforming 3,5,6-trichloropyridin-2-ol) [Li 2013]
Function in Ralstonia sp. T6: malfunction (an enzyme gene disruption mutant is not able to degrade 3,5,6-trichloropyridin-2-ol but 3,6-dihydroxypyridine-2,5-dione) [Li 2013]; metabolism (key enzyme in the initial step of 3,5,6-trichloropyridin-2-ol degradation) [Li 2013]
Cloning in Ralstonia sp. T6: expressed in Escherichia coli DH10B cells [Li 2013]
Natural substrates and products in Cupriavidus nantongensis X1T: 3,5,6-trichloropyridin-2-ol + FADH2 + O2 -> 3,6-dichloropyridine-2,5-dione + Cl- + FAD + H2O [Fang 2019]; 3,6-dichloropyridine-2,5-diol + FADH2 + O2 -> 6-chloro-3-hydroxypyridine-2,5-dione + Cl- + FAD + H2O [Fang 2019]; 6-chloropyridine-2,3,5-triol + FADH2 + O2 -> 3,6-dihydroxypyridine-2,5-dione + Cl- + FAD + H2O [Fang 2019]
Substrates and products in Cupriavidus nantongensis X1T: 3,5,6-trichloropyridin-2-ol + FADH2 + O2 -> 3,6-dichloropyridine-2,5-dione + Cl- + FAD + H2O (86.6% degradation of 100 mg/l 3,5,6-trichloropyridin-2-ol in 24 h) [Fang 2019]

Enzyme: EC 1.14.14.172: 3,5,6-trichloropyridin-2-ol monooxygenase.
Synonyms: 2,4,6-trichlorophenol monooxygenase, tcpA
MetaCyc pathways: 3,5,6-trichloro-2-pyridinol degradation
Protein in Cupriavidus nantongensis: studied in [Fang 2019]
Names used in Cupriavidus nantongensis: 2,4,6-trichlorophenol monooxygenase [Fang 2019]; tcpA [Fang 2019]
Protein in Ralstonia sp. T6: tcpA (L7VFL7) [Li 2013]
Names used in Ralstonia sp. T6: tcpA [Li 2013]
Protein in Cupriavidus nantongensis X1T: studied in [Fang 2019]

References:
[Li 2013] Li, J.; Huang, Y.; Hou, Y.; Li, X.; Cao, H.; Cui, Z. Novel gene clusters and metabolic pathway involved in 3,5,6-trichloro-2-pyridinol degradation by Ralstonia sp. strain T6 (2013), Appl. Environ. Microbiol., 79, 7445-7453 .
[Fang 2019] Fang, L.; Shi, T.; Chen, Y.; Wu, X.; Zhang, C.; Tang, X.; Li, Q.; Hua, R. Kinetics and catabolic pathways of the insecticide chlorpyrifos, annotation of the degradation genes, and characterization of enzymes TcpA and Fre in Cupriavidus nantongensis X1T (2019), J. Agric. Food Chem., 67, 2245-2254 .